Gastric cancer cell lines
Organism: Homo sapiens
Source: UniProt tissue, tissue

Members (3):
1. GIPC3, GKN1, WNT6